# HutR regulon

Organism: Staphylococcus saprophyticus subsp. saprophyticus ATCC 15305
Source: RegPrecise 3
Regulator type: Transcription factor
Regulation mode: activator (repressor)
Size: 3 genes in 2 operons
Method: comparative genomics reconstruction; positions are relative to the first gene's start codon

Regulated operons:
- hutU-hutI. Site: ATAATTAGTTTATTTAT at -183 (score 6.2). Genes: hutU (SSP0572): urocanate hydratase; hutI (SSP0573): imidazolonepropionase.
- hutR. Site: ATAAATAAACTAATTAT at -61 (score 6.2). Genes: hutR (SSP0571): predicted regulator of histidine utilization, LysR family.

Biological process: Histidine utilization
Effector: Histidine
Regulator family: LysR
Regulator locus tag: SSP0571
Regulog: HutR - Staphylococcaceae
